Curated lipid reactions of one Homo sapiens enzyme (SwissLipids):

- (3S)-hydroxy-3-methylglutaryl-CoA => acetyl-CoA + acetoacetate [RHEA:24405]

Name of this entry: HMGCL (Hydroxymethylglutaryl-CoA lyase, mitochondrial, P35914, 1), Homo sapiens.